Text mining of the figure suggests these Homo sapiens genes: ANGPT1, ANGPT2, ANGPT4, AREG, BDNF, CSF1, EFNA1, EFNA2, EFNA3, EFNA4, EFNA5, EGF, EREG, FGF1, FGF10, FGF16, FGF17, FGF18, FGF19, FGF2, FGF20, FGF21, FGF22, FGF23, FGF3, FGF4, FGF5, FGF6, FGF7, FGF8, FGF9, FLT3LG, HGF, IGF1, IGF2, INS, KITLG, NGF, NTF3, NTF4, PDGFA, PDGFB, PDGFC, PDGFD, PGF, TGFA, VEGFA, VEGFB, VEGFC, VEGFD, ATP8A2, APRT, MFAP1, TSC2, WNT1, WNT2, WNT2B, WNT3, WNT3A, WNT4, WNT6, WNT7A, WNT7B, WNT8A, WNT8B, WNT9A, WNT9B, WNT10A, WNT10B, WNT11, WNT16, WNT5A, WNT5B, TGFB1, TGFB2, TGFB3, TP53, TP63, TP73

Caption: Various intra- and extracellular environmental cues activate the TOR signaling pathway leading to modulation of various biological processes that can modulate lifespan of flies. This figure also indicates the interaction with Insulin signaling pathway and other signalling pathways. See the main text for details.
Paper: Role of TOR signaling in aging and related biological processes in Drosophila melanogaster. Subhash D. Katewa, et al. Exp Gerontol. ;46(5):382-390. PMC3058120, F1
Pathway figure: Role of TOR signaling in aging and related biological processes in Drosophila melanogaster
